Type: synthetic organic

Targets:
1. Janus kinase 1 [JAK1] (inhibitor, inhibition; pIC50 8.0; human)
2. Janus kinase 3 [JAK3] (inhibitor, inhibition; pIC50 8.0; human)

Ligand: lepzacitinib